MNXR169407: reaction in the MetaNetX namespace

Reaction: reduced [NADPH--hemoprotein reductase] (MNXM1090405) + (5Z,8Z,11Z,14Z)-eicosatetraenoate (MNXM1107770) + O2 (MNXM735438) = oxidized [NADPH--hemoprotein reductase] (MNXM1090406) + (14S,15R)-epoxy-(5Z,8Z,11Z)-eicosatrienoate (MNXM33393) + H2O (WATER)
Not balanced or not checked.
Compounds:
- reduced [NADPH--hemoprotein reductase] (MNXM1090405; rheaG:11964)
- (5Z,8Z,11Z,14Z)-eicosatetraenoate (MNXM1107770; chebi:32395), C20H31O2, charge -1, SMILES CCCCC/C=C\C/C=C\C/C=C\C/C=C\CCCC(=O)[O-]
- O2 (MNXM735438; chebi:15379), O2, charge 0, SMILES O=O
- oxidized [NADPH--hemoprotein reductase] (MNXM1090406; rheaG:11965)
- (14S,15R)-epoxy-(5Z,8Z,11Z)-eicosatrienoate (MNXM33393; chebi:131964), C20H31O3, charge -1, SMILES CCCCC[C@H]1O[C@H]1C/C=C\C/C=C\C/C=C\CCCC(=O)[O-]
- H2O (WATER; mnx:WATER), H2O, charge 0, SMILES [H]O[H]

The same reaction in each source database:
- Rhea 49856: (5Z,8Z,11Z,14Z)-eicosatetraenoate + reduced [NADPH--hemoprotein reductase] + O2 = (14S,15R)-epoxy-(5Z,8Z,11Z)-eicosatrienoate + oxidized [NADPH--hemoprotein reductase] + H2O + H(+)
